Glycerophospholipid Metabolism in Leuconostoc mesenteroides subsp. mesenteroides ATCC 8293
Subsystem of Koduru2022 - Leuconostoc mesenteroides subsp. mesenteroides ATCC 8293 (BioModels MODEL2311240001), a genome-scale metabolic model of Leuconostoc mesenteroides subsp. mesenteroides ATCC 8293. It holds 13 reactions and 13 genes.

1. cyclopropane fatty acid synthase (c19) (CFAS_190), EC 2.1.1.79
   S-Adenosyl-L-methionine + cis-octadec-9-enoyl- (n-C18:1) → S-Adenosyl-L-homocysteine + Proton + Sterculoyl ACP  (cytoplasm)
   Genes: LEUM_RS03850

2. Glycerophosphodiester phosphodiesterase (Glycerophosphoethanolamine) (GPDDA2), EC 3.1.4.46
   sn-Glycero-3-phosphoethanolamine + Water → Ethanolamine + Glycerol 3-phosphate + Proton  (cytoplasm)
   Genes: LEUM_RS03615 or LEUM_RS03005 or LEUM_RS08280

3. glycerol 3-phosphate acyltransferase (Exponential phase specific) (GAT1), EC 2.3.1.15
   Glycerol 3-phosphate + 0.074 cis-hexadec-9-enoyl- (n-C16:1) + 0.085 Octadecanoyl-ACP (n-C18:0ACP) + 0.344 cis-octadec-9-enoyl- (n-C18:1) + 0.497 Palmitoyl-ACP (n-C16:0ACP) → acyl carrier protein + 0.001 L. mesenteroides Monoacylglycerol  (cytoplasm)
   Genes: plsX or plsY

4. 1-Acyl-glycerol-3-phosphate acyltransferase (Lb plantarum specific) (AGAT), EC 2.3.1.51
   0.001 L. mesenteroides Monoacylglycerol + 0.074 cis-hexadec-9-enoyl- (n-C16:1) + 0.085 Octadecanoyl-ACP (n-C18:0ACP) + 0.344 cis-octadec-9-enoyl- (n-C18:1) + 0.497 Palmitoyl-ACP (n-C16:0ACP) → acyl carrier protein + 0.001 L. mesenteroides Phophatidate  (cytoplasm)
   Genes: LEUM_RS04885 or LEUM_RS05870

5. Phosphatidate phosphatase (PAPA), EC 3.1.3.4
   Water + 0.001 L. mesenteroides Phophatidate → 0.001 L. mesenteroides Diacylglycerol + Phosphate  (cytoplasm)
   Genes: LEUM_RS06550

6. Diacylglycerol kinase (DAGK), EC 2.7.1.107
   Adenosine triphosphate + 0.001 L. mesenteroides Diacylglycerol → Adenosine diphosphate + Proton + 0.001 L. mesenteroides Phophatidate  (cytoplasm)
   Genes: LEUM_RS03795 or LEUM_RS07720

7. Phosphatidylglycerol synthase LME (PGSA), EC 2.7.8.5
   0.001 cdp diacylglycerol + Glycerol 3-phosphate → Cytidine monophosphate + Proton + 0.001 Phosphatidylglycerophosphate (Ecoli)  (cytoplasm)
   Genes: pgsA

8. Phosphatidylglycerol synthase LME (LPGSA), EC 2.7.8.5
   0.001 CDP monoacylglycerol + Glycerol 3-phosphate → Cytidine monophosphate + Proton + 0.001 L. mesenteroides Lysophosphatidyl glycerol  (cytoplasm)
   Genes: pgsA

9. Glycerophosphodiester phosphodiesterase (Glycerophosphoserine) (GPDDA3), EC 3.1.4.46
   Glycerophosphoserine + Water → Glycerol 3-phosphate + Proton + L-Serine  (cytoplasm)
   Genes: LEUM_RS03615 or LEUM_RS08280

10. Glycerophosphodiester phosphodiesterase (Glycerophosphoglycerol) (GPDDA4), EC 3.1.4.46
   Glycerophosphoglycerol + Water → Glycerol 3-phosphate + Glycerol + Proton  (cytoplasm)
   Genes: LEUM_RS03615 or LEUM_RS08280

11. Glycerophosphodiester phosphodiesterase (Glycerophosphoinositol) (GPDDA5), EC 3.1.4.46
   sn Glycero 3 phospho 1 inositol + Water → Glycerol 3-phosphate + Proton + myo-Inositol  (cytoplasm)
   Genes: LEUM_RS03615 or LEUM_RS08280

12. lysylphosphatidyl-glycerol synthetase (LPGS)
   L-Lysine-tRNA (Lys) + 0.01 pg_LME → 0.01 lyspg_LME + tRNA(Lys)  (cytoplasm)
   Genes: mprF

13. cyclopropane fatty acid synthase (n18:0) (CFAS_180), EC 2.1.1.79
   cis Octadec 2 enoyl acyl carrier protein + S-Adenosyl-L-methionine → S-Adenosyl-L-homocysteine + cyclopropanoyl octadecanoyl acyl carrier protein + Proton  (cytoplasm)
   Genes: LEUM_RS03850